Pathway figure: Mitochondrial NAD+/NADH Redox State and Diabetic Cardiomyopathy
Paper: Mitochondrial NAD+/NADH Redox State and Diabetic Cardiomyopathy. Jessica M. Berthiaume, et al. Antioxid Redox Signal. 2019 Jan 20;30(3):375-398. PMC6306679, F4
Possible Homo sapiens genes, matched automatically to the figure's text: NNT, CD38, NMNAT3, NMNAT2, NAMPT

Caption: Maintenance of mitochondrial and extramitochondrial NAD pools. NAD occurs as either oxidized (NAD+) or reduced (NADH) forms. In the extramitochondrial compartment, NAD is a co-substrate for enzymes, including PARPs, sirtuins (SIRT 1, 2, 5, 6, 7), and cyclic ADP-ribose (cADPR) synthases (CD38, CD157). These enzymes decrease the extramitochondrial NAD pool by continuously degrading NAD to NAM. The major mitochondrial NAD consumers are sirtuins 3, 4, and 5. The NAD biosynthetic pathway maintains a stable NAD subcellular concentration, and it relies on precursors such as dietary NA, tryptophan, NAM, and NR. The latter two may be also administered exogenously. NAD salvage pathway recycles the NAM generated as a by-product of the NAD-consuming enzyme activities. Transformation of NAM to NMN is catalyzed by nicotinamide phosphoribosyltransferases (NAMPT 1, 2, and 3), which are rate limiting in the salvage pathway. Conversion of NMN to NAD is then catalyzed by NMN adenylyltransferases (NMNAT 1, 2, and 3). As the mitochondrial membrane is impermeable for NADH, the reducing equivalents generated in the cytosol are transferred to the mitochondria via redox shuttles. Although the NMNAT3 isoform is present in mitochondria, the mitochondrial NAD salvage pathway has not been fully elucidated. Exogenous NAD increases mitochondrial function, but a mammalian NAD transporter has yet to be found. NNT reduces NADP+ to NADPH at the expense of NADH oxidation. NA, nicotinic acid; NAM, nicotinamide; NMN, nicotinamide mononucleotide; NR, nicotinamide riboside; PARP, poly(ADP-ribose) polymerase. To see this illustration in color, the reader is referred to the web version of this article at www.liebertpub.com/ars
